# Trx2 (trx2, PA2694)

Organism: Pseudomonas aeruginosa PAO1
Location: Unknown
General function: cell redox homeostasis
Specific function: disulfide oxidoreductase activity